MNXR178426: RXN0-4322.c

Reaction: L-Ascorbate 6-phosphate (MNXM1371476) + G7854-MONOMER (MNXM521741) = MONOMER0-2162 (MNXM570867)
Not balanced or not checked.
Compounds:
- L-Ascorbate 6-phosphate (MNXM1371476; seedM:cpd14905), C6H7O9P, charge -2, SMILES O=C1OC([C@@H](O)COP(=O)([O-])[O-])C(=O)C1O
- G7854-MONOMER (MNXM521741; seedM:cpd29285)
- MONOMER0-2162 (MNXM570867; seedM:cpd29371)

The same reaction in each source database:
- ModelSEED rxn28656 (RXN0-4322.c): L-Ascorbate 6-phosphate + G7854-MONOMER = MONOMER0-2162
